Caption: Resorcylic acid natural products produced from Cannabis sativa and from fungi. A) C. sativa cannabinoid biosynthetic pathway. The β-resorcylic acid, olivetolic acid (OA), is produced from the olivetolic acid synthase (OAS) and olivetolic acid cyclase (OAC). OA is processed to the final products THCA and analogues. In the absence of OAC, side products (pyrone and olivetol) emerge. B) Tandem fungal iterative polyketide synthases produce resorcylic acid lactones.
Paper: High-titer Production of Olivetolic Acid and Analogs in Engineered Fungal Host using a non-Plant Biosynthetic Pathway. Ikechukwu C. Okorafor, et al. ACS Synth Biol. ;10(9):2159-2166. PMC8448932, F1
Pathway figure: High-titer Production of Olivetolic Acid and Analogs in Engineered Fungal Host using a non-Plant Biosynthetic Pathway
